Proposed model for LZTR1 function in the RAS/MAPK signaling pathway
LZTR1 facilitates polyubiquitination and degradation of RAS-GTPases. Taiki Abe, et al. Cell Death Differ. 2020 Mar;27(3):1023-1035. PMC7206011, F7

The proposed model for LZTR1 function in the RAS/MAPK signaling pathway. RAS/MAPK signaling regulates cell survival and apoptosis. Our regulatory mechanism involves the RAS degradation via the proteasome and autophagy
